Pathway: L-leucine biosynthesis
Organism: Granulibacter bethesdensis (strain ATCC BAA-1260 / CGDNIH1)

Class: Amino-acid biosynthesis

Sub-pathway: L-leucine from 3-methyl-2-oxobutanoate
Step 2 of 4: 3-isopropylmalate dehydratase large subunit, gene leuC (GbCGDNIH1_1680), UniProt Q0BRH4, EC 4.2.1.33
  (2R,3S)-3-isopropylmalate = (2S)-2-isopropylmalate [RHEA:32287]
  Cofactors: [4Fe-4S] cluster
  Evidence for the pathway: by sequence model
Step 2 of 4: 3-isopropylmalate dehydratase small subunit, gene leuD (GbCGDNIH1_1679), UniProt Q0BRH5, EC 4.2.1.33
  (2R,3S)-3-isopropylmalate = (2S)-2-isopropylmalate [RHEA:32287]
  Evidence for the pathway: by sequence model
